Category: Dystonia
Organism: Homo sapiens
Source: UniProt keyword, keyword

Members (48):
- ACBD6, ACTB, ANO3, AOPEP, ATP1A3, ATP5MC3, BCAP31, CIZ1, COL6A3, DRD5, EIF2AK2, FITM2, GCH1, GNAL, GSX2, HPCA, KCNA4, KCNN2, KCTD17, KMT2B, MECR, MT-ND4, MT-ND6, NR4A2, NUP54, PLA2G6, PNKD, PRKRA, PRRT2, SGCE, SHQ1, SLC18A2, SLC2A1, SLC30A10, SLC39A14, SLC6A3, SPR, TAF1, TH, THAP1, TIMM8A, TMEM151A, TOR1A, TSPOAP1, TUBB4A, VPS11, VPS16, WARS2